Organism: Homo sapiens
Source: TRRUST v2
Content: regulatory links found by sentence-based text mining and checked by hand

Repressed targets (2):
- ITGAV (integrin subunit alpha V): PMID 23319049
- ITGB3 (integrin subunit beta 3): PMID 23319049

Targets, direction not stated (7):
- CLU (clusterin): PMID 10406964
- EZH2 (enhancer of zeste 2 polycomb repressive complex 2 subunit): PMID 23116973
- GCLC (glutamate-cysteine ligase catalytic subunit): PMID 16054171
- IVL (involucrin): PMID 10816578, 15790882
- MMP1 (matrix metallopeptidase 1): PMID 18802113
- PLAUR (plasminogen activator, urokinase receptor): PMID 10471035, 11234878
- SFTPD (surfactant protein D): PMID 10915785

Transcription factor: FOSL1 (FOS like 1, AP-1 transcription factor subunit)
